# RFFL
Type: protein
Organism: Homo sapiens
Identifier: Q8WZ73
Protein name: E3 ubiquitin-protein ligase rififylin

Targets:
- RFFL destabilizes PRR5L by polyubiquitination. PMID 22609986
- RFFL destabilizes RIPK1 by ubiquitination. PMID 18450452